Automatic matches of the figure's words to Homo sapiens gene names (unchecked): SQSTM1, C9orf72, WDR41, SMCR8, OPTN, TBK1

Caption: Mutations in genes such as SQSSRM1, C9orf72 and OPTN in ALS disrupt autophagy signaling leading to neuronal degeneration and death. mTORC1 mammalian target of rapamycin C1, OPTN optineurin, LC3 light chain 3, ULK Unc-51-like kinase, PolyGR Poly-glycine-arginine, WDR41 tryptophan-aspartic acid (W-D) repeat domain 41, SMCR8 Smith-Magenis syndrome chromosome region, candidate 8. Double-sided orange rectangle represents a molecular pathway within a cell; black arrow represents signal propagation; red flat arrow represents inhibition of signal propagation; small dark blue rectangle represents a protein or enzyme; small pink rectangle represents mutated protein/enzyme; light blue pentagram represents the ligand; and, green step arrow represents a receptor
Paper: A molecular systems architecture of neuromuscular junction in amyotrophic lateral sclerosis. V. A. Shiva Ayyadurai, et al. NPJ Syst Biol Appl. 2025;11(NA). PMC11914587, F7
Pathway figure: Autophagy in neuronal death
